Signaling pathways in the TME
Impact of KRAS mutation on the tumor microenvironment in colorectal cancer. Yiru Zhou, et al. Int J Biol Sci. 2024;20(5). PMC10929194, F3

Signaling pathways in the TME. PD-1 is an important receptor expressed on the surface of T cells and exerts immunosuppressive effects by prohibiting T cells from reacting excessively. Accordingly, tumor cells produce the corresponding ligand (PD-L1) on their surfaces to prevent T cells from attacking them. In this process, the interaction between PD-1 and PD-L1 leads to immunosuppression in the TME. The Notch signaling pathway mainly affects the integrity of vascular endothelial cells, therefore promoting metastasis. The (CXCL)3-CXCR2 axis promotes hepatic metastasis by attracting immunosuppressive neutrophils to the TME, while the Wnt signaling pathway mainly infiltrates granulocytes. The MondoA-TXNIP axis affects the identity of Treg cells. In addition, HH and the Gas6/Axl pathway participate in the formation of an immunosuppressive TME

Candidate Homo sapiens genes, from OCR of the figure and alias matching: CXCL3, TXNIP, AXL, GAS6
